Reaction: 4-Chloro-2-Oxobenzeneacetic acid <-> CO2 + 4-Chlorobenzaldehyde (SABIO-RK)

Enterobacter cloacae: indolepyruvate decarboxylase (EC 4.1.1.74), ipdC (P23234). Source: Studies on structure-function relationships of indolepyruvate decarboxylase from Enterobacter cloacae, a key enzyme of the indole acetic acid pathway (PMID 12752452).
  4-Chloro-2-Oxobenzeneacetic acid => 4-Chlorobenzaldehyde + CO2; rate law Michaelis-Menten; recombinant; pH 6.5, 30 °C; kcat 5.3 ± 0.05 s^-1, Km(4-Chloro-2-Oxobenzeneacetic acid) 4.8e-05 ± 2e-06 M, kcat/Km(4-Chloro-2-Oxobenzeneacetic acid) 1.1e+05 M^-1 s^-1, concentration(4-Chloro-2-Oxobenzeneacetic acid) 0 to 0.004 M